Thigmotaxis enabled by fars2 Drer
Organism: Danio rerio
Type: Gene Ontology causal activity model
Gene products: fars2

Activities:
1. activity of fars2 [PMID 35794642]
   is causally upstream of or within thigmotaxis [PMID 35794642]
2. activity of fars2 [PMID 35794642]
   is causally upstream of or within swimming behavior [PMID 35794642]
3. activity of fars2 [PMID 35794642]
   is causally upstream of or within neuron projection morphogenesis [PMID 35794642]
Other statements:
- fars2
- molecular_function
- neuron projection morphogenesis
- swimming behavior
- thigmotaxis